Relations of Homo sapiens MIR517B in Comparative Toxicogenomics Database, through Pathway Commons

MIR517B is affected by 4,4'-sulfonyldiphenol [PMID 31601247]; benzo[a]pyrene [PMID 27901495]; fulvestrant [PMID 31601247]; progesterone [PMID 22950660].